Equation: 3-O-(alpha-L-fucosyl)-L-seryl-[EGF-like domain protein] + UDP-N-acetyl-alpha-D-glucosamine = 3-O-(N-acetyl-beta-D-glucosaminyl-(1->3)-alpha-L-fucosyl)-L-seryl-[EGF-like domain protein] + UDP + H(+)
Left side:
- 3-O-(alpha-L-fucosyl)-L-seryl-[EGF-like domain protein]: GENERIC:17919; reactive part 3-O-(alpha-L-fucosyl)-L-seryl residue (CHEBI:189632)
- UDP-N-acetyl-alpha-D-glucosamine [UDP-N-acetyl-α-D-glucosamine(2−)]: CHEBI:57705; formula C17H25N3O17P2, charge -2; SMILES CC(=O)N[C@H]1[C@@H](OP(=O)([O-])OP(=O)([O-])OC[C@H]2O[C@@H](n3ccc(=O)[nH]c3=O)[C@H](O)[C@@H]2O)O[C@H](CO)[C@@H](O)[C@@H]1O
Right side:
- 3-O-(N-acetyl-beta-D-glucosaminyl-(1->3)-alpha-L-fucosyl)-L-seryl-[EGF-like domain protein]: GENERIC:17920; reactive part 3-O-(N-acetyl-beta-D-glucosaminyl-(1->3)-alpha-L-fucosyl)-L-seryl residue (CHEBI:189633)
- UDP [UDP(3−)]: CHEBI:58223; formula C9H11N2O12P2, charge -3; SMILES O=c1ccn([C@@H]2O[C@H](COP(=O)([O-])OP(=O)([O-])[O-])[C@@H](O)[C@H]2O)c(=O)[nH]1
- H(+) [hydron]: CHEBI:15378; formula H, charge 1; SMILES [H+]
Reaction SMILES (left to right): *N[C@@H](CO[C@@H]1O[C@@H](C)[C@@H](O)[C@@H](O)[C@@H]1O)C(*)=O.CC(=O)N[C@H]1[C@@H](OP(=O)([O-])OP(=O)([O-])OC[C@H]2O[C@@H](N3C=CC(=O)NC3=O)[C@H](O)[C@@H]2O)O[C@H](CO)[C@@H](O)[C@@H]1O>>*N[C@@H](CO[C@@H]1O[C@@H](C)[C@@H](O)[C@@H](O[C@@H]2O[C@H](CO)[C@@H](O)[C@H](O)[C@H]2NC(C)=O)[C@@H]1O)C(*)=O.O=C1C=CN([C@@H]2O[C@H](COP(=O)([O-])OP(=O)([O-])[O-])[C@@H](O)[C@H]2O)C(=O)N1.[H+]
Status: approved, chemically balanced.

Enzymes curated in Swiss-Prot (19 proteins, 10 organisms):
- Mus musculus (Mouse): Mfng (O09008; experimental; PMID:10935626, PMID:16221665); Rfng (O09009; experimental; PMID:16221665); Lfng (O09010; experimental; PMID:10935626, PMID:16221665)
- Bos taurus (Bovine): LFNG (Q2KJ92; by similarity)
- Danio rerio (Zebrafish) (Brachydanio rerio): mfng (Q5YB40; by similarity); rfng (Q6KFX9; by similarity); lfng (Q8JHF2; by similarity)
- Drosophila melanogaster (Fruit fly): fng (Q24342)
- Gallus gallus (Chicken): LFNG (O12971; by similarity); RFNG (O12972; by similarity)
- Homo sapiens (Human): MFNG (O00587; by similarity); LFNG (Q8NES3; curator inference; PMID:30531807); RFNG (Q9Y644; by similarity)
- Notophthalmus viridescens (Eastern newt) (Triturus viridescens): RFNG (Q9YHB3; by similarity)
- Pan troglodytes (Chimpanzee): MFNG (Q5IS64; by similarity)
- Rattus norvegicus (Rat): Lfng (Q924T4; by similarity); Rfng (Q9R1U9; by similarity)
- Xenopus laevis (African clawed frog): lfng (P79948; by similarity); rfng (P79949; by similarity)

Literature: PMID:10935626, PMID:10935637

Enzyme classification: EC 2.4.1.222, O-fucosylpeptide 3-beta-N-acetylglucosaminyltransferase
Gene Ontology function: GO:0033829 O-fucosylpeptide 3-beta-N-acetylglucosaminyltransferase activity
Cross-references: MetaCyc 2.4.1.222-RXN; KEGG R09296
Rhea entry RHEA:70511.
